A compound

## Properties
- Formula: C55H70MgN4O6
- Exact mass: 906.5146
- Mol weight: 907.47

## Reactions
- Chlorophyll a <=> this compound (R08585)
- Chlorophyllide b + Phytyl diphosphate <=> this compound + Diphosphate (R09067, EC 2.5.1.62)
- this compound + H2O <=> Chlorophyllide b + Phytol (R09068, EC 3.1.1.14)
- 7(1)-Hydroxychlorophyll a + NAD+ <=> this compound + NADH + H+ (R09069, EC 1.1.1.294)
- 7(1)-Hydroxychlorophyll a + NADP+ <=> this compound + NADPH + H+ (R09070, EC 1.1.1.294)

## Pathways
- Porphyrin metabolism (map00860)
- Metabolic pathways (map01100)
- Biosynthesis of secondary metabolites (map01110)

The compound described above: Chlorophyll b
KEGG compound C05307

## Cross-references
- CAS: 519-62-0
- PubChem: 7689
- KNApSAcK: C00007376
- NIKKAJI: J246.980D
